Relations of Homo sapiens RABGEF1 in Comparative Toxicogenomics Database, through Pathway Commons
Pathway Commons computed the links between genes from records about chemicals. Many just mean that two genes share a chemical or a treatment in the cited papers.

RABGEF1 has its expression controlled by NOG [PMID 27188386].
RABGEF1 is affected by FR900359 [PMID 37730182]; Lactic Acid [PMID 30851411]; N(alpha)-methyl-L-tryptophan [PMID 31054353]; Resveratrol [PMID 23557933]; aristolochic acid A [PMID 33212167]; benzo[a]pyrene [PMID 22228805, 26238291]; benzo[a]pyrene diol epoxide I [PMID 26238291]; bisphenol A [PMID 29275510]; caffeine [PMID 35688186]; copper(II) sulfate [PMID 19549813]; coumarin [PMID 35688186]; cyclosporin A [PMID 19770486, 20106945]; dorsomorphin [PMID 27188386]; hydralazine [PMID 17183730]; paracetamol [PMID 22230336, 33387578]; urethane [PMID 28818685]; valproic acid [PMID 17183730, 25979313, 27188386].